Caption: Model for the methionine biosynthetic pathway in C. glutamicum. Unlike other pathways, both the transsulfuration and direct sulfhydrylation pathways appear to be functional in C. glutamicum, as shown in the present study.
Paper: Corynebacterium glutamicum Utilizes both Transsulfuration and Direct Sulfhydrylation Pathways for Methionine Biosynthesis. Byung-Joon Hwang, et al. J Bacteriol. 2002 Mar;184(5):1277-1286. PMC134843, F7
Pathway figure: Model for the methionine biosynthetic pathway in C
